Hippo signalling pathway identified as the most regulated by detected differentially expressed miRNAs depends on muscle mass
Examining the Genetic Background of Porcine Muscle Growth and Development Based on Transcriptome and miRNAome Data. Katarzyna Ropka-Molik, et al. Int J Mol Sci. 2018 Apr;19(4):1208. PMC5979540, F6

The Hippo signalling pathway identified as the most regulated by detected differentially expressed miRNAs depends on muscle mass. Green frame represents genes engaged in the pathway. Targeted genes regulated by identified miRNAs were marked orange (genes included in more than one pathway) and yellow (genes included only in one pathway) (KEGG database; hsa04390). Black arrows stand for a molecular interaction or relation, while dotted arrows stand for an indirect link or unknown reaction.

Text mining of the figure suggests these Homo sapiens genes: AJUBA, AMOT, DLG4, PI3, FRMD6, AREG, AFP, TGFBR2, BMP4, NKD1, MYC, WNT9A, DVL2, APC, SCRIB, NID1, GSK3B, YWHAZ
